A pathway in Rattus norvegicus.

Interactions (the order is not curated; it follows the arrows of the diagram):
1. ketanserin -| Htr1a
2. ketanserin -| Htr2a (PMID 21959103)
3. ketanserin -| Htr2c (PMID 21959103)
4. ketanserin is linked to Adra1a
5. Htr2a -> Fos
6. Htr2a -> Arc (PMID 21959103)
7. Arc -> KPCB (Prkcb)
8. Arc -> Plek
9. Arc -> Ppp3ca
10. Htr2c -> Fos
11. Htr2c -> Arc

Also drawn, without a connecting line: Nlgn1; Plcd4; THDOC; Grin2d; CRF (Crh)

Genes and proteins (13): Adra1a, Grin2d, Htr2a, Arc, Nlgn1, Plek, Ppp3ca, Crh, Plcd4, Htr1a, Htr2c, Prkcb, Fos

Metabolites: THDOC, ketanserin

This is the pathway: Serotonin and anxiety
Organism: Rattus norvegicus. WikiPathways WP2132.
Classified as: disease pathway

Pathway describing the downstream effects of keranserin.

References:
- Benekareddy M et al. (2011) Postnatal serotonin type 2 receptor blockade prevents the emergence of anxiety behavior, dysregulated stress-induced immediate early gene responses, and specific transcriptional changes that arise following early life stress. Biol Psychiatry. PMID 21959103